(4-chloro-2-((2-fluoro-5-(propylsulfonyl)phenyl)ethynyl)phenoxy)acetic acid
Homo sapiens, Comparative Toxicogenomics Database, MeSH C568958

(4-chloro-2-((2-fluoro-5-(propylsulfonyl)phenyl)ethynyl)phenoxy)acetic acid binds to protein:
- PTGDR2 (PMID 21916510)
